A mathematical model (Homo sapiens)

Compartments: compartment (size 1) GO:0005623

Species
- MK: symbol species_1; initial 1200; UniProt P27361 MAPK3
- MKK-P: symbol species_10; initial 0; KEGG C00562; UniProt Q02750 MAP2K1
- MKK-P_MKKK-P: symbol species_11; initial 0; KEGG C00562; UniProt Q02750 MAP2K1; UniProt P04049 RAF1
- MKK-PP_P2: symbol species_12; initial 0; KEGG C00562; UniProt P51452 DUSP3; UniProt Q02750 MAP2K1
- P2: symbol species_13; initial 200; UniProt P51452 DUSP3
- MKK-P_P2: symbol species_14; initial 0; KEGG C00562; UniProt P51452 DUSP3; UniProt Q02750 MAP2K1
- MKK_P2: symbol species_15; initial 0; UniProt P51452 DUSP3; UniProt Q02750 MAP2K1
- MKKK: symbol species_16; initial 300; UniProt P04049 RAF1
- MKKK_Sig: symbol species_17; initial 0; UniProt P61225 RAP2B; UniProt P04049 RAF1
- Sig: symbol species_18; initial 10; UniProt P61225 RAP2B
- MKKK-P_P1: symbol species_19; initial 0; KEGG C00562; UniProt P51452 DUSP3; UniProt P04049 RAF1
- MKK-PP: symbol species_2; initial 0; KEGG C00562; UniProt Q02750 MAP2K1
- P1: symbol species_20; initial 100; UniProt P51452 DUSP3
- MK-PP_P2: symbol species_21; initial 0; KEGG C00562; UniProt P51452 DUSP3; UniProt P27361 MAPK3
- MK-P_P2: symbol species_22; initial 0; KEGG C00562; UniProt P51452 DUSP3; UniProt P27361 MAPK3
- MK_P2: symbol species_23; initial 0; UniProt P51452 DUSP3; UniProt P27361 MAPK3
- MKK-PP_P1: symbol species_24; initial 0; KEGG C00562; UniProt P51452 DUSP3; UniProt Q02750 MAP2K1
- MKK-P_P1: symbol species_25; initial 0; KEGG C00562; UniProt P51452 DUSP3; UniProt Q02750 MAP2K1
- MKK_P1: symbol species_26; initial 0; UniProt P51452 DUSP3; UniProt Q02750 MAP2K1
- MKKK_P1: symbol species_27; initial 0; UniProt P51452 DUSP3; UniProt P04049 RAF1
- MK_MKK-PP: symbol species_3; initial 0; KEGG C00562; UniProt P27361 MAPK3
- MK-P: symbol species_4; initial 0; KEGG C00562; UniProt P27361 MAPK3
- MK-P_MKK-PP: symbol species_5; initial 0; KEGG C00562; UniProt Q02750 MAP2K1; UniProt P27361 MAPK3
- MK-PP: symbol species_6; initial 0; KEGG C00562; UniProt P27361 MAPK3
- MKK: symbol species_7; initial 1200; UniProt Q02750 MAP2K1
- MKKK-P: symbol species_8; initial 0; KEGG C00562; UniProt P04049 RAF1
- MKK_MKKK-P: symbol species_9; initial 0; KEGG C00562; UniProt Q02750 MAP2K1; UniProt P04049 RAF1

Reactions
1. 15: MKK-PP + MK <=> MK_MKK-PP
   modifiers: MK_MKK-PP, MKK-PP, MK
   rate = compartment_1 * (k1 * species_1 * species_2 - k2 * species_3)
   with k2 = 1, k1 = 0.02
   GO:0006461
2. 6: MKKK-P + MKK <=> MKK_MKKK-P
   modifiers: MKK_MKKK-P, MKKK-P, MKK
   rate = compartment_1 * (k1 * species_7 * species_8 - k2 * species_9)
   with k2 = 1, k1 = 0.02
   GO:0006461
3. 7: MKK_MKKK-P => MKKK-P + MKK-P
   modifier: MKK_MKKK-P
   rate = compartment_1 * k1 * species_9
   with k1 = 0.01
   GO:0016310, GO:0043241
4. 8: MKKK-P + MKK-P <=> MKK-P_MKKK-P
   modifiers: MKK-P_MKKK-P, MKKK-P, MKK-P
   rate = compartment_1 * (k1 * species_10 * species_8 - k2 * species_11)
   with k2 = 1, k1 = 0.032
   GO:0006461
5. 9: MKK-P_MKKK-P => MKKK-P + MKK-PP
   modifier: MKK-P_MKKK-P
   rate = compartment_1 * k1 * species_11
   with k1 = 15
   GO:0043241, GO:0016310
6. 10_P2: P2 + MKK-PP <=> MKK-PP_P2
   modifiers: MKK-PP_P2, P2, MKK-PP
   rate = compartment_1 * (k1 * species_2 * species_13 - k2 * species_12)
   with k2 = 1, k1 = 0.045
   GO:0006461
7. 11_P2: MKK-PP_P2 => P2 + MKK-P
   modifier: MKK-PP_P2
   rate = compartment_1 * k1 * species_12
   with k1 = 0.092
   GO:0043241, GO:0016311
8. 12_P2: P2 + MKK-P <=> MKK-P_P2
   modifiers: MKK-P_P2, P2, MKK-P
   rate = compartment_1 * (k1 * species_10 * species_13 - k2 * species_14)
   with k2 = 1, k1 = 0.01
   GO:0006461
9. 13_P2: MKK-P_P2 => MKK_P2
   modifier: MKK-P_P2
   rate = compartment_1 * k1 * species_14
   with k1 = 0.5
   GO:0016311, GO:0043241
10. 14_P2: MKK_P2 <=> P2 + MKK
   modifiers: P2, MKK, MKK_P2
   rate = compartment_1 * (k1 * species_15 - k2 * species_7 * species_13)
   with k2 = 0.005, k1 = 0.086
   GO:0043241
11. 1: Sig + MKKK <=> MKKK_Sig
   modifiers: MKKK_Sig, Sig, MKKK
   rate = compartment_1 * (k1 * species_16 * species_18 - k2 * species_17)
   with k2 = 1, k1 = 0.02
   GO:0006461
12. 16: MK_MKK-PP => MKK-PP + MK-P
   modifier: MK_MKK-PP
   rate = compartment_1 * k1 * species_3
   with k1 = 0.01
   GO:0016310, GO:0043241
13. 2: MKKK_Sig => Sig + MKKK-P
   modifier: MKKK_Sig
   rate = compartment_1 * k1 * species_17
   with k1 = 1
   GO:0043241, GO:0016310
14. 3: P1 + MKKK-P <=> MKKK-P_P1
   modifiers: MKKK-P_P1, P1, MKKK-P
   rate = compartment_1 * (k1 * species_8 * species_20 - k2 * species_19)
   with k2 = 1, k1 = 0.02
   GO:0006461
15. 4: MKKK-P_P1 => MKKK_P1
   modifier: MKKK-P_P1
   rate = compartment_1 * k1 * species_19
   with k1 = 0.5
   GO:0016311
16. 10_P1: P1 + MKK-PP <=> MKK-PP_P1
   modifiers: MKK-PP_P1, P1, MKK-PP
   rate = compartment_1 * (k1 * species_2 * species_20 - k2 * species_24)
   with k2 = 1, k1 = 0.045
   GO:0006461
17. 5: MKKK_P1 <=> P1 + MKKK
   modifiers: P1, MKKK, MKKK_P1
   rate = compartment_1 * (k1 * species_27 - k2 * species_16 * species_20)
   with k2 = 0.005, k1 = 0.086
   GO:0043241
18. 11_P1: MKK-PP_P1 => P1 + MKK-P
   modifier: MKK-PP_P1
   rate = compartment_1 * k1 * species_24
   with k1 = 0.092
   GO:0043241, GO:0016311
19. 12_P1: P1 + MKK-P <=> MKK-P_P1
   modifiers: MKK-P_P1, P1, MKK-P
   rate = compartment_1 * (k1 * species_10 * species_20 - k2 * species_25)
   with k2 = 1, k1 = 0.01
   GO:0006461
20. 13_P1: MKK-P_P1 => MKK_P1
   modifier: MKK-P_P1
   rate = compartment_1 * k1 * species_25
   with k1 = 0.5
   GO:0016311
21. 14_P1: MKK_P1 <=> P1 + MKK
   modifiers: P1, MKK, MKK_P1
   rate = compartment_1 * (k1 * species_26 - k2 * species_7 * species_20)
   with k2 = 0.005, k1 = 0.086
   GO:0043241
22. 17: MKK-PP + MK-P <=> MK-P_MKK-PP
   modifiers: MK-P_MKK-PP, MKK-PP, MK-P
   rate = compartment_1 * (k1 * species_4 * species_2 - k2 * species_5)
   with k2 = 1, k1 = 0.032
   GO:0006461
23. 18: MK-P_MKK-PP => MKK-PP + MK-PP
   modifier: MK-P_MKK-PP
   rate = compartment_1 * k1 * species_5
   with k1 = 15
   GO:0016310, GO:0043241
24. 19: P2 + MK-PP <=> MK-PP_P2
   modifiers: MK-PP_P2, P2, MK-PP
   rate = compartment_1 * (k1 * species_6 * species_13 - k2 * species_21)
   with k2 = 1, k1 = 0.045
   GO:0006461
25. 20: MK-PP_P2 => P2 + MK-P
   modifier: MK-PP_P2
   rate = compartment_1 * k1 * species_21
   with k1 = 0.092
   GO:0016311, GO:0043241
26. 21: P2 + MK-P <=> MK-P_P2
   modifiers: MK-P_P2, P2, MK-P
   rate = compartment_1 * (k1 * species_4 * species_13 - k2 * species_22)
   with k2 = 1, k1 = 0.01
   GO:0006461
27. 22: MK-P_P2 => MK_P2
   modifier: MK-P_P2
   rate = compartment_1 * k1 * species_22
   with k1 = 0.5
   GO:0016311
28. 23: MK_P2 <=> P2 + MK
   modifiers: P2, MK, MK_P2
   rate = compartment_1 * (k1 * species_23 - k2 * species_1 * species_13)
   with k2 = 0.005, k1 = 0.086
   GO:0043241

Parameters
parameter_1 (quantity_1) = 0

This is sarma2 (SBML model, repository ICB-DCM/solverstudy).

Organism: Homo sapiens